# C1y-C2y:*-*:C5x+N1b+N1x-C1z+N1b+N2x; C5x-C1z:*-C6a:C1y+N1x+O5x-C2y+N1x+O1a; N1x-N2x:*-*:C1y+C5x-C2y+C5x
KEGG reaction class RC01551 (atom-type changes at the reaction centre, the different atoms and the matched atoms)

## Substrate-product pairs
(R)(-)-Allantoin / 5-Hydroxy-2-oxo-4-ureido-2,5-dihydro-1H-imidazole-5-carboxylate
(S)-Allantoin / 5-Hydroxy-2-oxo-4-ureido-2,5-dihydro-1H-imidazole-5-carboxylate

## Reactions
5-Hydroxy-2-oxo-4-ureido-2,5-dihydro-1H-imidazole-5-carboxylate <=> (S)-Allantoin + CO2 (R06604)
5-Hydroxy-2-oxo-4-ureido-2,5-dihydro-1H-imidazole-5-carboxylate + H+ <=> (R)(-)-Allantoin + CO2 (R06605)

## Pathways
Purine metabolism (rn00230)
Metabolic pathways (rn01100)
Microbial metabolism in diverse environments (rn01120)

## Orthologs
5-hydroxyisourate hydrolase / 2-oxo-4-hydroxy-4-carboxy-5-ureidoimidazoline decarboxylase [EC:3.5.2.17 4.1.1.97] (K13484)
2-oxo-4-hydroxy-4-carboxy-5-ureidoimidazoline decarboxylase [EC:4.1.1.97] (K13485)
urate oxidase / 2-oxo-4-hydroxy-4-carboxy-5-ureidoimidazoline decarboxylase [EC:1.7.3.3 4.1.1.97] (K16838)
2-oxo-4-hydroxy-4-carboxy-5-ureidoimidazoline decarboxylase [EC:4.1.1.97] (K16840)
